Pathway figure: NETs in diabetic and normoglycemic mouse wounds
Paper: The emerging roles of neutrophil extracellular traps in wound healing. Shuainan Zhu, et al. Cell Death Dis. 2021 Nov;12(11):984. PMC8536667, F3
Text mining of the figure suggests these Homo sapiens genes: LRG1, AKT1, MFGE8, NLRP3, IL18, SPINK5, AKT2, AKT3, TGFBR1, CLEC6A, GNRH1, GNRH2, PRRT2, PRKCA, PRKCB, PRKCD, PRKCE, PRKCG, PRKCH, PRKCI, PRKCQ, PRKCZ, PRKD3, TMBIM6, CACNA1E, NFKB1, F12

Caption: A In diabetic mouse wounds, NET formation is increased, and inflammation is sustained by the NLRP3 inflammasome-NET loop due to macrophage activation and MFG-E8 deficiency. Increased LRG1 in hyperglycemic mouse blood has been shown to upregulate NET formation via the Akt pathway. PKC βII exhibits hyperactivity in diabetes and contributes to excess NET formation. In addition, GnRH expressed on neutrophils enhances NET formation in the wound area. B In normoglycemic wounds, dectin-2 increases the neutrophil inflammatory response and NET formation. Neutrophil-derived FXII modulates neutrophil NET formation by upregulating αMβ2 integrin and increasing intracellular calcium.
